DMBT1L1 (Homo sapiens): relations recorded in Comparative Toxicogenomics Database

DMBT1L1 is affected by Resveratrol [PMID 23557933]; benzo[a]pyrene [PMID 27901495]; valproic acid [PMID 29154799].